Reaction: H(+) + cholesterol + O2 + NADPH = NADP(+) + (22R)-hydroxycholesterol + H2O
Mass and charge balanced.
Compounds:
- H(+) (MNXM1; mnx:PROTON), H, charge 1, SMILES [H+]
- cholesterol (MNXM726122; chebi:16113), C27H46O, charge 0, SMILES CC(C)CCC[C@@H](C)[C@H]1CC[C@H]2[C@@H]3CC=C4C[C@@H](O)CC[C@]4(C)[C@H]3CC[C@]12C
- O2 (MNXM735438; chebi:15379), O2, charge 0, SMILES O=O
- NADPH (MNXM738702; chebi:57783), C21H26N7O17P3, charge -4, SMILES NC(=O)C1=CN([C@@H]2O[C@H](COP(=O)([O-])OP(=O)([O-])OC[C@H]3O[C@@H](N4C=NC5=C4N=CN=C5N)[C@H](OP(=O)([O-])[O-])[C@@H]3O)[C@@H](O)[C@H]2O)C=CC1
- NADP(+) (MNXM5; chebi:58349), C21H25N7O17P3, charge -3, SMILES NC(=O)C1=CC=C[N+]([C@@H]2O[C@H](COP(=O)([O-])OP(=O)([O-])OC[C@H]3O[C@@H](N4C=NC5=C4N=CN=C5N)[C@H](OP(=O)([O-])[O-])[C@@H]3O)[C@@H](O)[C@H]2O)=C1
- (22R)-hydroxycholesterol (MNXM90173; chebi:67237), C27H46O2, charge 0, SMILES CC(C)CC[C@@H](O)[C@@H](C)[C@H]1CC[C@H]2[C@@H]3CC=C4C[C@@H](O)CC[C@]4(C)[C@H]3CC[C@]12C
- H2O (WATER; mnx:WATER), H2O, charge 0, SMILES [H]O[H]

The same reaction in each source database:
- ModelSEED: NADPH + O2 + H+ + Cholesterol = H2O + NADP + 22beta-Hydroxycholesterol
- VMH: O2 + h + Nicotinamide adenine dinucleotide phosphate - reduced + cholesterol => Water + Nicotinamide adenine dinucleotide phosphate + Cholest-5-En-3Beta,22R-Diol

Names: RXN-7875.c; cholesterol monooxygenase (side-chain-cleaving)
EC numbers: 1.14.13.-; 1.14.15.6 (cholesterol monooxygenase (side-chain-cleaving))
Source identifiers: ModelSEED rxn01965, VMH HMR_1927
MetaNetX MNXR191847
